Pathway figure: MAPK pathways in healthy donors
Paper: Novel function for the p38-MK2 signaling pathway in circulating CD1c+ (BDCA-1+) myeloid dendritic cells from healthy donors and advanced cancer patients; inhibition of p38 enhances IL-12 whilst suppressing IL-10. Hester A Franks, et al. Int J Cancer. 2014 Feb 1;134(3):575-586. PMC4298783, F4

Caption: Comparison of intracellular signaling in myDC and moDC after TLR stimulation and effect of blockade of MAPK pathways in healthy donors. (a) MAPK/Rsk/GSK3β signaling. (i) Activation of Rsk by both ERK and p38 following TLR ligation in murine splenic and bone-marrow derived DC (arrow = activation), (ii) Signaling downstream of ERK and p38 in all other cells after TLR ligation where Rsk is only activated by ERK, (iii) Rsk drives GSK3β from the active form (GSK3β*) to the inactive form (GSK3β) with downstream effects on IL-12p70/IL-10 secretion, (iv) Sequence of phosphorylation/activation of Rsk by phospho-ERK (p-ERK) and phospho-p38 (p-p38). (b) Timecourse of MK2 activation following TLR stimulation in myDC and moDC. Donor-matched myDC and moDC (105) were stimulated with poly I:C/R848 for the indicated times before Western blotting. To allow cell-for-cell comparison between myDC and moDC, entire samples were used in a single Western blot and probed for phospho-MK2 (p-MK2) with β-actin as a loading control. Infrared secondary antibodies were used to allow for semi-quantitative analysis normalized to loading control. (i) Scanned images for one donor of two. (ii) Normalized p-MK2 for two donors, open circles = myDC, filled circles = moDC, dotted line = upper p-MK2 band, solid line = lower p-MK2 band. (c) Effect of blockade of p38 or MEK on MK2 activation following TLR stimulation in moDC. MoDC were pre-treated with p38 inhibitors SB203580 10 µM (S), BIRB0796 (B) 0.1 or 1.0 µM or MEK inhibitor UO126 10 µM (U) for 1hr followed by poly I:C/R848 stimulation for 30 min then Western blotted for p-MK2 with β-actin loading control as in (b). Shown are scanned images for three independent donors and graphs of normalized p-MK2 (gray bars = upper p-MK2 band, black bars = lower p-MK2 band). (d) Effect of blockade of p38, MEK or both on ERK, p38 and Rsk activation in moDC. MoDC were treated and analyzed as in (c) for phospho-ERK 1/2 (p-ERK 1/2), phospho-p38 (p-p38), phospho-Rsk (p-Rsk, T359/S363, T573 and S380 residues) with total Rsk as loading control. Pre-treatment was with p38 inhibitor BIRB0796 1.0 µM (B), MEK inhibitor UO126 10 µM (U) or both (BU). Shown are scanned images for three independent donors and graphs of normalised p-RskSer380 for each donor. (e) Effect of blockade of p38, MEK or both on activation of MK2 and Rsk at Ser380 in myDC. MyDC (three donors) were treated, harvested and analyzed as in (c) for p-MK2 and p-RskS380 with β-actin as loading control. Pre-treatment was with p38 inhibitor BIRB0796 1.0µM (B), MEK inhibitor UO126 10µM (U) or both (BU).
